hoxb5a (ZFIN:ZDB-GENE-980526-70)
GO-CAM causal activity model. Organism: Danio rerio.

Annotated activities:
- hoxb5a acts causally upstream of or within cell fate specification [mutant phenotype: PMID 11440248]
- hoxb5a acts causally upstream of or within brain development [mutant phenotype: PMID 11440248]